Compound: Glycerone sulfate
KEGG compound C02543
Also called: Dihydroxyacetone sulfate

[Properties]
* Formula: C3H6O6S
* Exact mass: 169.9885
* Mol weight: 170.1411

[Cross-references]
* PubChem: 5548
* ChEBI: 27894
* NIKKAJI: J2.738.921J
